Organism: Homo sapiens
Source: UniProt family, family

Members (14):
ANXA1, ANXA10, ANXA11, ANXA13, ANXA2, ANXA2P2, ANXA3, ANXA4, ANXA5, ANXA6, ANXA7, ANXA8, ANXA8L1, ANXA9

Category: Annexin